Pathway figure: Histone GH2AX and Poly(ADP ribose) as Clinical Pharmacodynamic Biomarkers
Paper: Histone γH2AX and Poly(ADP ribose) as Clinical Pharmacodynamic Biomarkers. Christophe E. Redon, et al. Clin Cancer Res. ;16(18):4532-4542. PMC2940983, Figure 1
Candidate Homo sapiens genes, from OCR of the figure and alias matching: ATR, ATM, H2AX, MDC1, BRCA1

Caption: H2AX is phosphorylated by members of the phosphatidylinositol-3 kinase (PI3K) family; which one is involved depends on the type of genotoxic stress (). While ATM and ATR are primarily involved in H2AX phosphorylation following IR and replication stress respectively, DNA-PK and JNK-1 were shown to be responsible for γH2AX formation during apoptosis (, ). γH2AX foci are known to be involved in the recruitment and stabilization of DDR proteins including Mre11, Rad50, Nbs1 (the MRN complex), MDC1, 53BP1, BRCA1, ATM, and RNF8 (, -). DSB repair is performed by the homologous recombination (HR) and non-homologous end joining (NHEJ) pathways. HR, driven by the BRCA2, RAD51 and RAD52/54 genes, is the more accurate because it utilizes a homologous DNA segment to act as a template for the damaged DNA region. Repair is also performed by sister chromatid-dependent recombination repair via cohesin recruitment (, ). In contrast, NHEJ is faster, does not require a homologous DNA segment, and can operate in non-replicating cells. However, it is error-prone. The classical effectors of NHEJ are the end-binding proteins Ku70/80, DNA-dependent protein kinase (DNA-PKcs), the nuclease Artemis, the scaffolding protein XRCC4 and ligase IV. Recently, a slow DNA-PK-independent NHEJ pathway involving PARP1, histone H1, XRCC1 and ligase III has been proposed (, ). The γH2AX foci are also involved in chromatin alteration via recruitment of remodeling complexes and in signal transduction (accrued ATM activation, G2/M cell cycle checkpoint). In addition, γH2AX foci, through their recruitment of the cohesions and the MRN complexes, are involved in binding and tethering the broken DNA ends may help prevent the dissociation of the broken chromosome ends ().
